Candidate Homo sapiens genes, from OCR of the figure and alias matching: CTNNB1, JUN, FOXO3, SOX9, SP1, DDX6, HMGA1, MYCN, NR4A1, FOXO1, NFKB1, E2F3, RELA, PTEN, TP53, MYC, HSPA1B, HSF1, HIF1A, AHR, ESR2

Caption: Integrated regulatory module of microRNAs (miRNAs), messenger RNAs (mRNAs), and transcription factors (TFs). (A) Complete regulatory module showing interactions among differentially expressed miRNAs (blue squares), their target genes (purple circles), and enriched transcription factors (yellow circles). The network was constructed using miRNet 2.0 based on the GSE34120 dataset and KEGG enrichment of the neurotrophin signaling pathway. (B) Simplified subnetwork highlighting transcription factors (green circles), differentially expressed genes (yellow circles), and regulatory miRNAs (blue squares) in the context of depression. Node size represents degree centrality (number of connections). Edges represent experimentally validated regulatory interactions and are unweighted
Paper: Integrative In Silico Analysis of miRNA–mRNA Regulatory Networks in the Prefrontal Cortex of Individuals with Psychiatric Disorders Who Died by Suicide. José Luis Cortéz-Sánchez, et al. Int J Mol Sci. 2026 Apr;27(7). PMC13073591, F4
Pathway figure: Integrated regulatory module of microRNAs (miRNAs), messenger RNAs (mRNAs), and transcription factors (TFs)
